# C5a-C6a:C2b+*-*+O6a:C1b+O5a-C1b+O6a
KEGG reaction class RC00752 (atom-type changes at the reaction centre, the different atoms and the matched atoms)

## Substrate-product pairs
  Succinate / 2-Hydroxy-6-oxonona-2,4-diene-1,9-dioate
  Propanoate / 2-Hydroxy-6-oxo-octa-2,4-dienoate

## Reactions
  2-Hydroxy-2,4-pentadienoate + Succinate <=> 2-Hydroxy-6-oxonona-2,4-diene-1,9-dioate + H2O (R02603)
  2-Hydroxy-6-oxo-octa-2,4-dienoate + H2O <=> 2-Hydroxy-2,4-pentadienoate + Propanoate (R05366)

## Pathways
  Phenylalanine metabolism (rn00360)
  Ethylbenzene degradation (rn00642)
  Microbial metabolism in diverse environments (rn01120)
  Degradation of aromatic compounds (rn01220)

## Orthologs
  2-hydroxy-6-oxonona-2,4-dienedioate hydrolase [EC:3.7.1.14] (K05714)
  2-hydroxy-6-oxo-octa-2,4-dienoate hydrolase [EC:3.7.1.-] (K18092)
